Kinetic measurements of one enzymatic reaction
Homo sapiens: 1-phosphatidylinositol-4-phosphate 5-kinase (EC 2.7.1.68).
  forward direction; recombinant; pH 7.6, 22 °C; Km(1-Phosphatidyl-1D-myo-inositol 4-phosphate) 1e-06 M, concentration(ATP) 5e-05 M, Vmax/Km(1-Phosphatidyl-1D-myo-inositol 4-phosphate) 0.01133 l g^-1 s^-1, concentration(1-Phosphatidyl-1D-myo-inositol 4-phosphate) 2.5e-07 to 0.0001 M, Vmax 1.133e-08 mol s^-1 g^-1
  forward direction; recombinant; pH 7.6, 22 °C; Vmax 1.093e-08 mol s^-1 g^-1, concentration(1-Phosphatidyl-1D-myo-inositol 4-phosphate) 2.5e-07 to 0.0001 M, concentration(ATP) 5e-05 M, Vmax/Km(1-Phosphatidyl-1D-myo-inositol 4-phosphate) 0.0006333 l g^-1 s^-1, Km(1-Phosphatidyl-1D-myo-inositol 4-phosphate) 1.8e-05 M
Mus musculus: 1-phosphatidylinositol-4-phosphate 5-kinase (EC 2.7.1.68).
  forward direction; recombinant; pH 7.5; concentration(ATP) 2.5e-05 M, concentration(1-Phosphatidyl-1D-myo-inositol 4-phosphate) 1e-05 to 0.0002 M, Km(1-Phosphatidyl-1D-myo-inositol 4-phosphate) 2.6e-05 ± 8e-06 M
Mus musculus: 1-phosphatidylinositol-4-phosphate 5-kinase (EC 2.7.1.68), Pip5k1c (O70161). Source: Type I phosphatidylinositol-4-phosphate 5-kinases. Cloning of the third isoform and deletion/substitution analysis of members of this novel lipid kinase family (PMID 9535851).
  forward direction; recombinant; pH 7.5; concentration(1-Phosphatidyl-1D-myo-inositol 4-phosphate) 1e-05 to 0.0002 M, Km(1-Phosphatidyl-1D-myo-inositol 4-phosphate) 3.7e-05 ± 7e-06 M, concentration(ATP) 2.5e-05 M
  forward direction; recombinant; pH 7.5; concentration(ATP) 5e-06 to 0.0001 M, Km(ATP) 3.9e-05 ± 8e-06 M, concentration(1-Phosphatidyl-1D-myo-inositol 4-phosphate) 0.0001 M
Mus musculus: 1-phosphatidylinositol-4-phosphate 5-kinase (EC 2.7.1.68), Pip5k1b (P70181). Source: Type I phosphatidylinositol-4-phosphate 5-kinases. Cloning of the third isoform and deletion/substitution analysis of members of this novel lipid kinase family (PMID 9535851).
  forward direction; recombinant; pH 7.5; concentration(1-Phosphatidyl-1D-myo-inositol 4-phosphate) 0.0001 M, concentration(ATP) 5e-06 to 0.0001 M, Km(ATP) 3.3e-05 ± 8e-06 M
Mus musculus: 1-phosphatidylinositol-4-phosphate 5-kinase (EC 2.7.1.68), Pip5k1a (P70182). Source: Type I phosphatidylinositol-4-phosphate 5-kinases. Cloning of the third isoform and deletion/substitution analysis of members of this novel lipid kinase family (PMID 9535851).
  forward direction; recombinant; pH 7.5; concentration(1-Phosphatidyl-1D-myo-inositol 4-phosphate) 1e-05 to 0.0002 M, Km(1-Phosphatidyl-1D-myo-inositol 4-phosphate) 3.4e-05 ± 7e-06 M, concentration(ATP) 2.5e-05 M
  forward direction; recombinant; pH 7.5; concentration(1-Phosphatidyl-1D-myo-inositol 4-phosphate) 0.0001 M, concentration(ATP) 5e-06 to 0.0001 M, Km(ATP) 2.7e-05 ± 7e-06 M
Rattus norvegicus: 1-phosphatidylinositol-4-phosphate 5-kinase (EC 2.7.1.68). Source: Subcellular localization and enzymatic properties of rat liver phosphatidylinositol-4-phosphate kinase (PMID 2994750).
  forward direction; tissue liver; cofactor Mg2+; rate law Michaelis-Menten; pH 7.8, 25 °C; concentration(unknown compound) 0.22 mg/ml, concentration(1-Phosphatidyl-1D-myo-inositol 4-phosphate) 0.001 M, concentration(Mg2+) 0.01 M, concentration(ATP) 0.0002 to 0.005 M, Km(ATP) 0.0003 M
Rattus norvegicus: 1-phosphatidylinositol-4-phosphate 5-kinase (EC 2.7.1.68). Source: The diphosphoinositide kinase of rat brain (PMID 4295336).
  forward direction; tissue brain; cofactor Mg2+; pH 7.4, 37 °C; Km(1-Phosphatidyl-1D-myo-inositol 4-phosphate) 0.00025 M, concentration(unknown compound) 0.1 to 0.2 mg/ml, concentration(ATP) 0.004 M, concentration(Mg2+) 0.02 M, concentration(1-Phosphatidyl-1D-myo-inositol 4-phosphate) 0 to 0.0011 M

Reaction: ATP + 1-Phosphatidyl-1D-myo-inositol 4-phosphate <-> ADP + 1-Phosphatidyl-D-myo-inositol 4,5-bisphosphate (SABIO-RK)
Pathways: Inositol phosphate metabolism; Metabolic pathways; Phosphatidylinositol signaling system
KEGG Reaction: R03469
MetaNetX Reaction: MNXR146060
Rhea Reaction: 14425
MetaCyc Reaction: 2.7.1.68-RXN